1-Methyl-4-phenylpyridinium (part 10 of 10)
Homo sapiens, Comparative Toxicogenomics Database, MeSH D015655

- 1-Methyl-4-phenylpyridinium results in increased positive regulation of proteasomal protein catabolic process, in Neural Stem Cells, Cell Line, Tumor (PMID 26409479)
- benzyloxycarbonylleucyl-leucyl-leucine aldehyde inhibits the reaction [1-Methyl-4-phenylpyridinium results in increased positive regulation of proteasomal protein catabolic process], in Neural Stem Cells, Cell Line, Tumor (PMID 26409479)
- 1-Methyl-4-phenylpyridinium results in increased positive regulation of protein import into nucleus, in Neural Stem Cells, Cell Line, Tumor (PMID 26264181)
- [1-Methyl-4-phenylpyridinium results in increased positive regulation of protein import into nucleus] which affects the localization of ELK1 protein, in Neural Stem Cells, Cell Line, Tumor (PMID 26264181)
- 1-Methyl-4-phenylpyridinium results in decreased positive regulation of protein ubiquitination, in Neural Stem Cells, Cell Line (PMID 26409479)
- 1-Methyl-4-phenylpyridinium results in increased positive regulation of reactive oxygen species biosynthetic process, in Neuroepithelial Cells, Cell Line, Tumor (PMID 25693864)
- 1-Methyl-4-phenylpyridinium results in increased positive regulation of reactive oxygen species biosynthetic process, in Neural Stem Cells, Cell Line, Tumor (PMID 25968939, 26364587, 27366949)
- 1-Methyl-4-phenylpyridinium results in increased positive regulation of reactive oxygen species biosynthetic process, in Neural Stem Cells, Cell Line (PMID 28187263)
- 1-Methyl-4-phenylpyridinium results in increased positive regulation of reactive oxygen species biosynthetic process, in Neural Stem Cells, Cell Line, Tumor, Mitochondria (PMID 31253394)
- 1-Methyl-4-phenylpyridinium results in increased positive regulation of reactive oxygen species biosynthetic process, in Bone Marrow, Cell Line, Tumor (PMID 35810264)
- 1-Methyl-4-phenylpyridinium results in increased positive regulation of reactive oxygen species biosynthetic process, in HEK293 Cells (PMID 35904214)
- 1-Methyl-4-phenylpyridinium results in increased positive regulation of reactive oxygen species biosynthetic process, in Cell Line, Tumor (PMID 36078115)
- 2,3,5,4'-tetrahydroxystilbene 2-O-glucopyranoside inhibits the reaction [1-Methyl-4-phenylpyridinium results in increased positive regulation of reactive oxygen species biosynthetic process], in Neural Stem Cells, Cell Line (PMID 28187263)
- 2-(4-morpholinyl)-8-phenyl-4H-1-benzopyran-4-one inhibits the reaction [miltirone inhibits the reaction [1-Methyl-4-phenylpyridinium results in increased positive regulation of reactive oxygen species biosynthetic process]], in Bone Marrow, Cell Line, Tumor (PMID 35810264)
- acadesine inhibits the reaction [1-Methyl-4-phenylpyridinium results in increased positive regulation of reactive oxygen species biosynthetic process], in Cell Line, Tumor (PMID 36078115)
- Acetylcysteine inhibits the reaction [1-Methyl-4-phenylpyridinium results in increased positive regulation of reactive oxygen species biosynthetic process], in Bone Marrow, Cell Line, Tumor (PMID 35810264)
- AKT activator SC79 inhibits the reaction [1-Methyl-4-phenylpyridinium results in increased positive regulation of reactive oxygen species biosynthetic process], in Neural Stem Cells, Cell Line, Tumor (PMID 31342299)
- DNM1L protein promotes the reaction [1-Methyl-4-phenylpyridinium results in increased positive regulation of reactive oxygen species biosynthetic process], in Neural Stem Cells, Cell Line, Tumor, Mitochondria (PMID 31253394)
- Dronabinol inhibits the reaction [1-Methyl-4-phenylpyridinium results in increased positive regulation of reactive oxygen species biosynthetic process], in Neural Stem Cells, Cell Line, Tumor (PMID 27366949)
- ELAVL1 protein promotes the reaction [1-Methyl-4-phenylpyridinium results in increased positive regulation of reactive oxygen species biosynthetic process], in Neural Stem Cells, Cell Line, Tumor, Mitochondria (PMID 31253394)
- EVA1A protein promotes the reaction [1-Methyl-4-phenylpyridinium results in increased positive regulation of reactive oxygen species biosynthetic process], in Cell Line, Tumor (PMID 36078115)
- ginkgetin inhibits the reaction [1-Methyl-4-phenylpyridinium results in increased positive regulation of reactive oxygen species biosynthetic process], in Neural Stem Cells, Cell Line, Tumor (PMID 25968939)
- INS protein inhibits the reaction [1-Methyl-4-phenylpyridinium results in increased positive regulation of reactive oxygen species biosynthetic process], in Neural Stem Cells, Cell Line, Tumor (PMID 26364587)
- miltirone inhibits the reaction [1-Methyl-4-phenylpyridinium results in increased positive regulation of reactive oxygen species biosynthetic process], in Bone Marrow, Cell Line, Tumor (PMID 35810264)
- Pioglitazone inhibits the reaction [1-Methyl-4-phenylpyridinium results in increased positive regulation of reactive oxygen species biosynthetic process], in Neural Stem Cells, Cell Line, Tumor (PMID 27366949, 30965670)
- PPARG protein promotes the reaction [Dronabinol inhibits the reaction [1-Methyl-4-phenylpyridinium results in increased positive regulation of reactive oxygen species biosynthetic process]], in Neural Stem Cells, Cell Line, Tumor (PMID 27366949)
- Simvastatin inhibits the reaction [1-Methyl-4-phenylpyridinium results in increased positive regulation of reactive oxygen species biosynthetic process], in Neural Stem Cells, Cell Line, Tumor (PMID 30513525)
- STAT3 protein promotes the reaction [1-Methyl-4-phenylpyridinium results in increased positive regulation of reactive oxygen species biosynthetic process], in Neural Stem Cells, Cell Line, Tumor (PMID 28958159)
- tideglusib inhibits the reaction [1-Methyl-4-phenylpyridinium results in increased positive regulation of reactive oxygen species biosynthetic process], in Neural Stem Cells, Cell Line, Tumor (PMID 30965670)
- 1-Methyl-4-phenylpyridinium results in increased positive regulation of release of cytochrome c from mitochondria, in Dopaminergic Neurons, Cell Line, Tumor (PMID 28481321)
- atractylenolide I inhibits the reaction [1-Methyl-4-phenylpyridinium results in increased positive regulation of release of cytochrome c from mitochondria], in Dopaminergic Neurons, Cell Line, Tumor (PMID 28481321)
- NDFIP1 protein inhibits the reaction [1-Methyl-4-phenylpyridinium results in increased positive regulation of release of cytochrome c from mitochondria], in Dopaminergic Neurons, Cell Line (PMID 26300475)
- 1-Methyl-4-phenylpyridinium results in increased positive regulation of response to endoplasmic reticulum stress, in Neural Stem Cells, Cell Line, Tumor (PMID 28688763)
- SLC30A10 protein inhibits the reaction [1-Methyl-4-phenylpyridinium results in increased positive regulation of response to endoplasmic reticulum stress], in Neural Stem Cells, Cell Line, Tumor (PMID 28688763)
- 1-Methyl-4-phenylpyridinium results in increased positive regulation of superoxide anion generation, in Neural Stem Cells, Cell Line, Tumor (PMID 12523938)
- N,N'-bis(2-hydroxybenzyl)ethylenediamine-N,N'-diacetic acid inhibits the reaction [1-Methyl-4-phenylpyridinium results in increased positive regulation of superoxide anion generation], in Neural Stem Cells, Cell Line, Tumor (PMID 12523938)
- tetrakis(4-benzoic acid)porphyriniron(III) inhibits the reaction [1-Methyl-4-phenylpyridinium results in increased positive regulation of superoxide anion generation], in Neural Stem Cells, Cell Line, Tumor (PMID 12523938)
- 1-Methyl-4-phenylpyridinium results in increased positive regulation of transferase activity, in Neural Stem Cells, Cell Line, Tumor (PMID 30965670)
- Pioglitazone inhibits the reaction [1-Methyl-4-phenylpyridinium results in increased positive regulation of transferase activity], in Neural Stem Cells, Cell Line, Tumor (PMID 30965670)
- tideglusib promotes the reaction [1-Methyl-4-phenylpyridinium results in increased positive regulation of transferase activity], in Neural Stem Cells, Cell Line, Tumor (PMID 30965670)
- 1-Methyl-4-phenylpyridinium affects prostaglandin metabolic process, in Neurons, Cell Line, Tumor (PMID 34481870)
- [1-Methyl-4-phenylpyridinium affects prostaglandin metabolic process] which results in increased abundance of Dinoprostone, in Neurons, Cell Line, Tumor (PMID 34481870)
- genkwanin inhibits the reaction [[1-Methyl-4-phenylpyridinium affects prostaglandin metabolic process] which results in increased abundance of Dinoprostone], in Neurons, Cell Line, Tumor (PMID 34481870)
- TLR4 protein inhibits the reaction [genkwanin inhibits the reaction [[1-Methyl-4-phenylpyridinium affects prostaglandin metabolic process] which results in increased abundance of Dinoprostone]], in Neurons, Cell Line, Tumor (PMID 34481870)
- 1-Methyl-4-phenylpyridinium promotes the reaction [LRRK2 protein mutant form results in increased protein catabolic process], in Dermis, Fibroblasts, Cells, Cultured (PMID 25017139)
- 1-Methyl-4-phenylpyridinium results in increased protein catabolic process, in Dermis, Fibroblasts, Cells, Cultured (PMID 25017139)
- 1-Methyl-4-phenylpyridinium results in increased protein polymerization, in Neural Stem Cells, Cell Line (PMID 28187263)
- [1-Methyl-4-phenylpyridinium results in increased protein polymerization] promotes the reaction [SNCA protein binds to SNCA protein], in Neural Stem Cells, Cell Line (PMID 28187263)
- 2,3,5,4'-tetrahydroxystilbene 2-O-glucopyranoside inhibits the reaction [1-Methyl-4-phenylpyridinium results in increased protein polymerization], in Neural Stem Cells, Cell Line (PMID 28187263)
- 2,3,5,4'-tetrahydroxystilbene 2-O-glucopyranoside inhibits the reaction [[1-Methyl-4-phenylpyridinium results in increased protein polymerization] promotes the reaction [SNCA protein binds to SNCA protein]], in Neural Stem Cells, Cell Line (PMID 28187263)
- 1-Methyl-4-phenylpyridinium inhibits the reaction [benzyloxycarbonylleucyl-leucyl-leucine aldehyde results in increased protein ubiquitination], in Neural Stem Cells, Cell Line (PMID 26409479)
- 1-Methyl-4-phenylpyridinium results in increased pyroptosis, in Neurons, Cell Line, Tumor (PMID 32968928)
- ELAVL1 protein affects the reaction [MIR326 affects the reaction [1-Methyl-4-phenylpyridinium results in increased pyroptosis]], in Neurons, Cell Line, Tumor (PMID 32968928)
- HOTAIR affects the reaction [MIR326 affects the reaction [1-Methyl-4-phenylpyridinium results in increased pyroptosis]], in Neurons, Cell Line, Tumor (PMID 32968928)
- MIR326 affects the reaction [1-Methyl-4-phenylpyridinium results in increased pyroptosis], in Neurons, Cell Line, Tumor (PMID 32968928)
- 1-Methyl-4-phenylpyridinium results in increased pyruvate biosynthetic process, in Dopaminergic Neurons, Cell Line, Transformed (PMID 24810058)
- 1-Methyl-4-phenylpyridinium results in increased reactive oxygen species biosynthetic process, in Neurons, Cell Line, Tumor (PMID 19763737, 20946892, 21497157)
- 1-Methyl-4-phenylpyridinium results in increased reactive oxygen species biosynthetic process, in Dopaminergic Neurons, Cell Line, Tumor (PMID 24399507)
- 1-Methyl-4-phenylpyridinium results in increased reactive oxygen species biosynthetic process, in Dopaminergic Neurons, Cell Line, Transformed (PMID 24810058)
- 2,3,5,4'-tetrahydroxystilbene 2-O-glucopyranoside inhibits the reaction [1-Methyl-4-phenylpyridinium results in increased reactive oxygen species biosynthetic process], in Neurons, Cell Line, Tumor (PMID 21497157)
- 8-phenyl-6a,7,8,9,9a,10-hexahydro-6H-isoindolo(5,6-g)quinoxaline-7,9-dione inhibits the reaction [1-Methyl-4-phenylpyridinium results in increased reactive oxygen species biosynthetic process], in Neurons, Cell Line, Tumor (PMID 20946892)
- astragaloside A inhibits the reaction [1-Methyl-4-phenylpyridinium results in increased reactive oxygen species biosynthetic process], in Neurons, Cell Line, Tumor (PMID 22278385)
- DNM1L protein affects the reaction [1-Methyl-4-phenylpyridinium results in increased reactive oxygen species biosynthetic process], in Neurons, Cell Line, Tumor (PMID 21615675)
- echinacoside inhibits the reaction [1-Methyl-4-phenylpyridinium results in increased reactive oxygen species biosynthetic process], in Neurons, Cell Line, Tumor (PMID 27432061)
- mangostin inhibits the reaction [1-Methyl-4-phenylpyridinium results in increased reactive oxygen species biosynthetic process], in Neurons, Cell Line, Tumor (PMID 26357513)
- MIR212 mRNA inhibits the reaction [1-Methyl-4-phenylpyridinium results in increased reactive oxygen species biosynthetic process], in Neurons, Cell Line, Tumor (PMID 29611404)
- rhodioloside inhibits the reaction [1-Methyl-4-phenylpyridinium results in increased reactive oxygen species biosynthetic process], in Neurons, Cell Line, Tumor (PMID 28851138)
- sirtinol inhibits the reaction [rhodioloside inhibits the reaction [1-Methyl-4-phenylpyridinium results in increased reactive oxygen species biosynthetic process]], in Neurons, Cell Line, Tumor (PMID 28851138)
- sphingosine 1-phosphate inhibits the reaction [1-Methyl-4-phenylpyridinium results in increased reactive oxygen species biosynthetic process], in Dopaminergic Neurons, Cell Line, Tumor (PMID 24399507)
- 1-Methyl-4-phenylpyridinium affects reactive oxygen species metabolic process, in Neurons, Cell Line, Tumor (PMID 30302821, 34481870, 37822284)
- 1-Methyl-4-phenylpyridinium affects reactive oxygen species metabolic process, in Neurons, Cell Line, Tumor, Intracellular Space (PMID 36629037)
- 1-Methyl-4-phenylpyridinium affects reactive oxygen species metabolic process, in Neurons, Cell Line, Tumor, Mitochondria (PMID 36629037)
- [1-Methyl-4-phenylpyridinium affects reactive oxygen species metabolic process] which results in increased abundance of Reactive Oxygen Species, in Neurons, Cell Line, Tumor (PMID 30302821, 34481870, 37822284)
- [1-Methyl-4-phenylpyridinium affects reactive oxygen species metabolic process] which results in increased abundance of Reactive Oxygen Species, in Neurons, Cell Line, Tumor, Intracellular Space (PMID 36629037)
- [1-Methyl-4-phenylpyridinium affects reactive oxygen species metabolic process] which results in increased abundance of Reactive Oxygen Species, in Neurons, Cell Line, Tumor, Mitochondria (PMID 36629037)
- 1-Methyl-4-phenylpyridinium promotes the reaction [LRRK2 gene mutant form results in increased reactive oxygen species metabolic process], in Dermis, Fibroblasts, Cells, Cultured (PMID 25017139)
- 1-Methyl-4-phenylpyridinium results in increased reactive oxygen species metabolic process, in Neurons, Cell Line, Tumor (PMID 23709364, 24475098, 25073091)
- 1-Methyl-4-phenylpyridinium results in increased reactive oxygen species metabolic process, in Dermis, Fibroblasts, Cells, Cultured (PMID 25017139)
- BAG5 protein inhibits the reaction [1-Methyl-4-phenylpyridinium results in increased reactive oxygen species metabolic process], in Neurons, Cell Line, Tumor (PMID 24475098)
- chikusetsusaponin V inhibits the reaction [1-Methyl-4-phenylpyridinium results in increased reactive oxygen species metabolic process], in Neurons, Cell Line, Tumor (PMID 25073091)
- DLGAP4 mRNA alternative form inhibits the reaction [[1-Methyl-4-phenylpyridinium affects reactive oxygen species metabolic process] which results in increased abundance of Reactive Oxygen Species], in Neurons, Cell Line, Tumor (PMID 37822284)
- garcinol inhibits the reaction [[1-Methyl-4-phenylpyridinium affects reactive oxygen species metabolic process] which results in increased abundance of Reactive Oxygen Species], in Neurons, Cell Line, Tumor, Intracellular Space (PMID 36629037)
- garcinol inhibits the reaction [[1-Methyl-4-phenylpyridinium affects reactive oxygen species metabolic process] which results in increased abundance of Reactive Oxygen Species], in Neurons, Cell Line, Tumor, Mitochondria (PMID 36629037)
- genkwanin inhibits the reaction [[1-Methyl-4-phenylpyridinium affects reactive oxygen species metabolic process] which results in increased abundance of Reactive Oxygen Species], in Neurons, Cell Line, Tumor (PMID 34481870)
- GSK3B protein inhibits the reaction [MIR15B mRNA inhibits the reaction [[1-Methyl-4-phenylpyridinium affects reactive oxygen species metabolic process] which results in increased abundance of Reactive Oxygen Species]], in Neurons, Cell Line, Tumor (PMID 30302821)
- GSK3B protein inhibits the reaction [SNHG1 mutant form inhibits the reaction [[1-Methyl-4-phenylpyridinium affects reactive oxygen species metabolic process] which results in increased abundance of Reactive Oxygen Species]], in Neurons, Cell Line, Tumor (PMID 30302821)
- HMGA2 protein affects the reaction [DLGAP4 mRNA alternative form inhibits the reaction [[1-Methyl-4-phenylpyridinium affects reactive oxygen species metabolic process] which results in increased abundance of Reactive Oxygen Species]], in Neurons, Cell Line, Tumor (PMID 37822284)
- Lycopene inhibits the reaction [1-Methyl-4-phenylpyridinium results in increased reactive oxygen species metabolic process], in Neurons, Cell Line, Tumor (PMID 23709364)
- MIR15B mRNA inhibits the reaction [[1-Methyl-4-phenylpyridinium affects reactive oxygen species metabolic process] which results in increased abundance of Reactive Oxygen Species], in Neurons, Cell Line, Tumor (PMID 30302821)
- PINK1 mutant form inhibits the reaction [BAG5 protein inhibits the reaction [1-Methyl-4-phenylpyridinium results in increased reactive oxygen species metabolic process]], in Neurons, Cell Line, Tumor (PMID 24475098)
- SNHG1 mutant form inhibits the reaction [[1-Methyl-4-phenylpyridinium affects reactive oxygen species metabolic process] which results in increased abundance of Reactive Oxygen Species], in Neurons, Cell Line, Tumor (PMID 30302821)
- SNHG1 protein inhibits the reaction [MIR15B mRNA inhibits the reaction [[1-Methyl-4-phenylpyridinium affects reactive oxygen species metabolic process] which results in increased abundance of Reactive Oxygen Species]], in Neurons, Cell Line, Tumor (PMID 30302821)
- TLR4 protein inhibits the reaction [genkwanin inhibits the reaction [[1-Methyl-4-phenylpyridinium affects reactive oxygen species metabolic process] which results in increased abundance of Reactive Oxygen Species]], in Neurons, Cell Line, Tumor (PMID 34481870)
- 1-Methyl-4-phenylpyridinium affects regulation of cytosolic calcium ion concentration, in Neurons, Cell Line, Tumor (PMID 24269647)
- 1-Methyl-4-phenylpyridinium affects regulation of mitochondrial membrane potential, in Neurons, Cell Line, Tumor (PMID 19763737, 21497157, 21615675)
- 1-Methyl-4-phenylpyridinium results in increased regulation of mitochondrial membrane potential, in Neurons, Cell Line, Tumor (PMID 25073091)
- 2,3,5,4'-tetrahydroxystilbene 2-O-glucopyranoside inhibits the reaction [1-Methyl-4-phenylpyridinium affects regulation of mitochondrial membrane potential], in Neurons, Cell Line, Tumor (PMID 21497157)
- BAG5 protein inhibits the reaction [1-Methyl-4-phenylpyridinium affects regulation of mitochondrial membrane potential], in Neurons, Cell Line, Tumor (PMID 24475098)
- chikusetsusaponin V inhibits the reaction [1-Methyl-4-phenylpyridinium affects regulation of mitochondrial membrane potential], in Neurons, Cell Line, Tumor (PMID 25073091)
- DNM1L protein affects the reaction [1-Methyl-4-phenylpyridinium affects regulation of mitochondrial membrane potential], in Neurons, Cell Line, Tumor (PMID 21615675)
- LEP protein inhibits the reaction [1-Methyl-4-phenylpyridinium affects regulation of mitochondrial membrane potential], in Neurons, Cell Line, Tumor (PMID 19763737)
- Lycopene inhibits the reaction [1-Methyl-4-phenylpyridinium affects regulation of mitochondrial membrane potential], in Neurons, Cell Line, Tumor (PMID 23709364)
- PINK1 mutant form inhibits the reaction [BAG5 protein inhibits the reaction [1-Methyl-4-phenylpyridinium affects regulation of mitochondrial membrane potential]], in Neurons, Cell Line, Tumor (PMID 24475098)
- PPARGC1A protein affects the reaction [1-Methyl-4-phenylpyridinium affects regulation of mitochondrial membrane potential], in Neurons, Cell Line, Tumor (PMID 26141122)
- UCP2 protein affects the reaction [LEP protein inhibits the reaction [1-Methyl-4-phenylpyridinium affects regulation of mitochondrial membrane potential]], in Neurons, Cell Line, Tumor (PMID 19763737)
- 1-Methyl-4-phenylpyridinium promotes the reaction [LRRK2 gene mutant form results in increased release of cytochrome c from mitochondria], in Dermis, Fibroblasts, Cells, Cultured (PMID 25017139)
- 1-Methyl-4-phenylpyridinium results in increased release of cytochrome c from mitochondria, in Dermis, Fibroblasts, Cells, Cultured (PMID 25017139)
- 1-Methyl-4-phenylpyridinium results in increased release of cytochrome c from mitochondria, in HEK293 Cells (PMID 24475098)
- 1-Methyl-4-phenylpyridinium results in increased release of cytochrome c from mitochondria, in Neurons, Cell Line, Tumor (PMID 18266926, 26141122, 34732784)
- 1-methylpropyl-2-imidazolyl disulfide inhibits the reaction [schisanhenol inhibits the reaction [1-Methyl-4-phenylpyridinium results in increased release of cytochrome c from mitochondria]], in Neurons, Cell Line, Tumor (PMID 34732784)
- BAG5 protein inhibits the reaction [1-Methyl-4-phenylpyridinium results in increased release of cytochrome c from mitochondria], in HEK293 Cells (PMID 24475098)
- geranylgeranylacetone inhibits the reaction [1-Methyl-4-phenylpyridinium results in increased release of cytochrome c from mitochondria], in Neurons, Cell Line, Tumor (PMID 34732784)
- PPARGC1A protein inhibits the reaction [1-Methyl-4-phenylpyridinium results in increased release of cytochrome c from mitochondria], in Neurons, Cell Line, Tumor (PMID 26141122)
- schisanhenol inhibits the reaction [1-Methyl-4-phenylpyridinium results in increased release of cytochrome c from mitochondria], in Neurons, Cell Line, Tumor (PMID 34732784)
- 1-Methyl-4-phenylpyridinium affects response to toxic substance, in Cell Line, Tumor (PMID 23022493)
- Dimethyl Sulfoxide inhibits the reaction [Resveratrol inhibits the reaction [1-Methyl-4-phenylpyridinium affects response to toxic substance]], in Cell Line, Tumor (PMID 23022493)
- Dimethyl Sulfoxide promotes the reaction [1-Methyl-4-phenylpyridinium affects response to toxic substance], in Cell Line, Tumor (PMID 23022493)
- Resveratrol inhibits the reaction [1-Methyl-4-phenylpyridinium affects response to toxic substance], in Cell Line, Tumor (PMID 23022493)
- 1-Methyl-4-phenylpyridinium results in increased S-adenosylmethionine biosynthetic process, in Dopaminergic Neurons, Cell Line, Transformed (PMID 24810058)
- [1-Methyl-4-phenylpyridinium affects superoxide anion generation] which results in increased abundance of Superoxides, in Neurons, Cell Line, Tumor, Mitochondria (PMID 36174668)
- 1-Methyl-4-phenylpyridinium results in increased superoxide anion generation, in Neurons, Cell Line, Tumor (PMID 19032594)
- 1-Methyl-4-phenylpyridinium results in increased superoxide anion generation, in Mesencephalon, Cell Line, Transformed (PMID 19032594)
- 1-Methyl-4-phenylpyridinium results in increased superoxide anion generation, in Neurons, Cell Line, Tumor, Mitochondria (PMID 36174668)
- MIR29A inhibits the reaction [[1-Methyl-4-phenylpyridinium affects superoxide anion generation] which results in increased abundance of Superoxides], in Neurons, Cell Line, Tumor, Mitochondria (PMID 36174668)
- 1-Methyl-4-phenylpyridinium results in decreased superoxide dismutase activity, in Neurons, Cell Line, Tumor (PMID 28851138, 34427876, 34481870)
- BACE1-AS affects the reaction [1-Methyl-4-phenylpyridinium results in decreased superoxide dismutase activity], in Neurons, Cell Line, Tumor (PMID 35481549)
- Berberine inhibits the reaction [1-Methyl-4-phenylpyridinium results in decreased superoxide dismutase activity], in Neurons, Cell Line, Tumor (PMID 34427876)
- CDIP1 protein inhibits the reaction [MIR214 inhibits the reaction [1-Methyl-4-phenylpyridinium results in decreased superoxide dismutase activity]], in Neurons, Cell Line, Tumor (PMID 35481549)
- genkwanin inhibits the reaction [1-Methyl-4-phenylpyridinium results in decreased superoxide dismutase activity], in Neurons, Cell Line, Tumor (PMID 34481870)
- KDM7A-DT inhibits the reaction [1-Methyl-4-phenylpyridinium results in decreased superoxide dismutase activity], in Neurons, Cell Line, Tumor (PMID 34773593)
- KPNA4 protein inhibits the reaction [Berberine inhibits the reaction [1-Methyl-4-phenylpyridinium results in decreased superoxide dismutase activity]], in Neurons, Cell Line, Tumor (PMID 34427876)
- KPNA4 protein inhibits the reaction [MIR671 mRNA inhibits the reaction [1-Methyl-4-phenylpyridinium results in decreased superoxide dismutase activity]], in Neurons, Cell Line, Tumor (PMID 36515797)
- LINC00943 inhibits the reaction [Berberine inhibits the reaction [1-Methyl-4-phenylpyridinium results in decreased superoxide dismutase activity]], in Neurons, Cell Line, Tumor (PMID 34427876)
- MIR134 affects the reaction [1-Methyl-4-phenylpyridinium results in decreased superoxide dismutase activity], in Neurons, Cell Line, Tumor (PMID 34773593)
- MIR134 inhibits the reaction [KDM7A-DT inhibits the reaction [1-Methyl-4-phenylpyridinium results in decreased superoxide dismutase activity]], in Neurons, Cell Line, Tumor (PMID 34773593)
- MIR142 affects the reaction [Berberine inhibits the reaction [1-Methyl-4-phenylpyridinium results in decreased superoxide dismutase activity]], in Neurons, Cell Line, Tumor (PMID 34427876)
- MIR214 affects the reaction [BACE1-AS affects the reaction [1-Methyl-4-phenylpyridinium results in decreased superoxide dismutase activity]], in Neurons, Cell Line, Tumor (PMID 35481549)
- MIR214 inhibits the reaction [1-Methyl-4-phenylpyridinium results in decreased superoxide dismutase activity], in Neurons, Cell Line, Tumor (PMID 35481549)
- MIR671 affects the reaction [UCA1 affects the reaction [1-Methyl-4-phenylpyridinium results in decreased superoxide dismutase activity]], in Neurons, Cell Line, Tumor (PMID 36515797)
- MIR671 mRNA inhibits the reaction [1-Methyl-4-phenylpyridinium results in decreased superoxide dismutase activity], in Neurons, Cell Line, Tumor (PMID 36515797)
- PIK3R3 protein affects the reaction [MIR134 affects the reaction [1-Methyl-4-phenylpyridinium results in decreased superoxide dismutase activity]], in Neurons, Cell Line, Tumor (PMID 34773593)
- rhodioloside inhibits the reaction [1-Methyl-4-phenylpyridinium results in decreased superoxide dismutase activity], in Neurons, Cell Line, Tumor (PMID 28851138)
- sirtinol inhibits the reaction [rhodioloside inhibits the reaction [1-Methyl-4-phenylpyridinium results in decreased superoxide dismutase activity]], in Neurons, Cell Line, Tumor (PMID 28851138)
- SNHG12 inhibits the reaction [1-Methyl-4-phenylpyridinium results in decreased superoxide dismutase activity], in Neurons, Cell Line, Tumor (PMID 34783303)
- TLR4 protein inhibits the reaction [genkwanin inhibits the reaction [1-Methyl-4-phenylpyridinium results in decreased superoxide dismutase activity]], in Neurons, Cell Line, Tumor (PMID 34481870)
- UCA1 affects the reaction [1-Methyl-4-phenylpyridinium results in decreased superoxide dismutase activity], in Neurons, Cell Line, Tumor (PMID 36515797)
- 1-Methyl-4-phenylpyridinium results in increased tryptophan biosynthetic process, in Dopaminergic Neurons, Cell Line, Transformed (PMID 24810058)
- 1-Methyl-4-phenylpyridinium results in increased tyrosine biosynthetic process, in Dopaminergic Neurons, Cell Line, Transformed (PMID 24810058)
